Pathway: ubiquinone biosynthesis
Organism: Ruegeria sp. (strain TM1040) (Silicibacter sp.)

Class: Cofactor biosynthesis

Member: Ubiquinone/menaquinone biosynthesis C-methyltransferase UbiE, gene ubiE (TM1040_3028), UniProt Q1GC56, EC 2.1.1.163, 2.1.1.201
  a 2-demethylmenaquinol + S-adenosyl-L-methionine = a menaquinol + S-adenosyl-L-homocysteine + H(+) [RHEA:42640]
  a 2-methoxy-6-(all-trans-polyprenyl)benzene-1,4-diol + S-adenosyl-L-methionine = a 5-methoxy-2-methyl-3-(all-trans-polyprenyl)benzene-1,4-diol + S-adenosyl-L-homocysteine + H(+) [RHEA:28286]
  Evidence for the pathway: by sequence model
Member: Ubiquinone biosynthesis O-methyltransferase, gene ubiG (TM1040_2906), UniProt Q1GCH8, EC 2.1.1.222, 2.1.1.64
  a 3-demethylubiquinol + S-adenosyl-L-methionine = a ubiquinol + S-adenosyl-L-homocysteine + H(+) [RHEA:44380]
  a 3-(all-trans-polyprenyl)benzene-1,2-diol + S-adenosyl-L-methionine = a 2-methoxy-6-(all-trans-polyprenyl)phenol + S-adenosyl-L-homocysteine + H(+) [RHEA:31411]
  Evidence for the pathway: by sequence model
